Organism: Bacillus cereus (strain 03BB102)

Sub-pathway: (S)-dihydroorotate from bicarbonate
Step 1 of 3: Carbamoyl phosphate synthase large chain, gene carB (BCA_3987), UniProt C1EPQ0, EC 6.3.4.16, 6.3.5.5
  hydrogencarbonate + L-glutamine + 2 ATP + H2O = carbamoyl phosphate + L-glutamate + 2 ADP + phosphate + 2 H(+) [RHEA:18633]
  hydrogencarbonate + NH4(+) + 2 ATP = carbamoyl phosphate + 2 ADP + phosphate + 2 H(+) [RHEA:18029]
  Cofactors: Mg(2+), Mn(2+)
  Function: Large subunit of the glutamine-dependent carbamoyl phosphate synthetase (CPSase). CPSase catalyzes the formation of carbamoyl phosphate from the ammonia moiety of glutamine, carbonate, and phosphate donated by ATP, constituting the first step of 2 biosynthetic pathways, one leading to arginine and/or urea and the other to pyrimidine nucleotides. The large subunit (synthetase) binds the substrates ammonia (free or transferred from glutamine from the small subunit), hydrogencarbonate and ATP and carries out an ATP-coupled ligase reaction, activating hydrogencarbonate by forming carboxy phosphate which reacts with ammonia to form carbamoyl phosphate.
  Evidence for the pathway: by sequence model
Step 2 of 3: Aspartate carbamoyltransferase catalytic subunit, gene pyrB (BCA_3990), UniProt C1EPQ3, EC 2.1.3.2
  carbamoyl phosphate + L-aspartate = N-carbamoyl-L-aspartate + phosphate + H(+) [RHEA:20013]
  Function: Catalyzes the condensation of carbamoyl phosphate and aspartate to form carbamoyl aspartate and inorganic phosphate, the committed step in the de novo pyrimidine nucleotide biosynthesis pathway.
  Evidence for the pathway: by sequence model
Step 3 of 3: Dihydroorotase, gene pyrC (BCA_3989), UniProt C1EPQ2, EC 3.5.2.3
  (S)-dihydroorotate + H2O = N-carbamoyl-L-aspartate + H(+) [RHEA:24296]
  Cofactors: Zn(2+)
  Function: Catalyzes the reversible cyclization of carbamoyl aspartate to dihydroorotate.
  Evidence for the pathway: by sequence model

Sub-pathway: orotate from (S)-dihydroorotate (NAD(+) route)
Step 1 of 1: Dihydroorotate dehydrogenase B (NAD(+)), catalytic subunit, gene pyrD (BCA_3985), UniProt C1EPP8, EC 1.3.1.14
  (S)-dihydroorotate + NAD(+) = orotate + NADH + H(+) [RHEA:13513]
  Cofactors: FMN
  Location: Cytoplasm
Step 1 of 1: Dihydroorotate dehydrogenase B (NAD(+)), electron transfer subunit, gene pyrK (BCA_3986), UniProt C1EPP9
  Cofactors: [2Fe-2S] cluster, FAD
  Function: Responsible for channeling the electrons from the oxidation of dihydroorotate from the FMN redox center in the PyrD type B subunit to the ultimate electron acceptor NAD(+).
  Evidence for the pathway: by sequence model

Sub-pathway: UMP from orotate
Step 2 of 2: Orotidine 5'-phosphate decarboxylase, gene pyrF (BCA_3984), UniProt C1EPP7, EC 4.1.1.23
  orotidine 5'-phosphate + H(+) = UMP + CO2 [RHEA:11596]
  Evidence for the pathway: by sequence model

Pathway: UMP biosynthesis via de novo pathway (pyrimidine metabolism) in Bacillus cereus (strain 03BB102).
